7-oxolithocholate + NADPH + H(+) = ursodeoxycholate + NADP(+)
Rhea reaction RHEA:47540

Left side:
- 7-oxolithocholate: CHEBI:78605; formula C24H37O4, charge -1; SMILES C[C@H](CCC(=O)[O-])[C@H]1CC[C@H]2[C@@H]3C(=O)C[C@@H]4C[C@H](O)CC[C@]4(C)[C@H]3CC[C@]12C
- NADPH [NADPH(4−)]: CHEBI:57783; formula C21H26N7O17P3, charge -4; SMILES NC(=O)C1=CN([C@@H]2O[C@H](COP(=O)([O-])OP(=O)([O-])OC[C@H]3O[C@@H](n4cnc5c(N)ncnc54)[C@H](OP(=O)([O-])[O-])[C@@H]3O)[C@@H](O)[C@H]2O)C=CC1
- H(+) [hydron]: CHEBI:15378; formula H, charge 1; SMILES [H+]
Right side:
- ursodeoxycholate: CHEBI:78604; formula C24H39O4, charge -1; SMILES C[C@H](CCC(=O)[O-])[C@H]1CC[C@H]2[C@@H]3[C@@H](O)C[C@@H]4C[C@H](O)CC[C@]4(C)[C@H]3CC[C@]12C
- NADP(+) [NADP(3−)]: CHEBI:58349; formula C21H25N7O17P3, charge -3; SMILES NC(=O)c1ccc[n+]([C@@H]2O[C@H](COP(=O)([O-])OP(=O)([O-])OC[C@H]3O[C@@H](n4cnc5c(N)ncnc54)[C@H](OP(=O)([O-])[O-])[C@@H]3O)[C@@H](O)[C@H]2O)c1
Reaction SMILES (left to right): [H][C@]12CC(=O)[C@]3([H])[C@]([H])(CC[C@@]4(C)[C@@]3([H])CC[C@]4([H])[C@H](C)CCC(=O)[O-])[C@@]1(C)CC[C@@H](O)C2.NC(=O)C1=CN([C@@H]2O[C@H](COP(=O)([O-])OP(=O)([O-])OC[C@H]3O[C@@H](N4C=NC5=C4N=CN=C5N)[C@H](OP(=O)([O-])[O-])[C@@H]3O)[C@@H](O)[C@H]2O)C=CC1.[H+]>>[H][C@@]12C[C@H](O)CC[C@]1(C)[C@@]1([H])CC[C@@]3(C)[C@@]([H])(CC[C@]3([H])[C@H](C)CCC(=O)[O-])[C@]1([H])[C@@H](O)C2.NC(=O)C1=CC=C[N+]([C@@H]2O[C@H](COP(=O)([O-])OP(=O)([O-])OC[C@H]3O[C@@H](N4C=NC5=C4N=CN=C5N)[C@H](OP(=O)([O-])[O-])[C@@H]3O)[C@@H](O)[C@H]2O)=C1
Status: approved, chemically balanced.
Gene Ontology function: GO:0004090 carbonyl reductase (NADPH) activity
Specific form of: a secondary alcohol + NADP(+) = a ketone + NADPH + H(+) (RHEA:19257)

Enzymes curated in Swiss-Prot (13 proteins, 13 organisms):
- Clostridium sardiniense (Clostridium absonum): hdhb, 7beta-hydroxysteroid dehydrogenase (G9FRD6; physiological direction left-to-right; experimental; PMID:22198717)
- Collinsella aerofaciens (strain ATCC 25986 / DSM 3979 / JCM 10188 / KCTC 3647 / NCTC 11838 / VPI 1003): COLAER_02088, 7beta-hydroxysteroid dehydrogenase (A4ECA9; physiological direction left-to-right and right-to-left; experimental; PMID:21181147, PMID:27006087, PMID:6954878)
- Homo sapiens (Human): HSD11B1, 11-beta-hydroxysteroid dehydrogenase 1 (P28845; physiological direction left-to-right; experimental; PMID:21453287)
- Mediterraneibacter gnavus (Ruminococcus gnavus): 7beta-hydroxysteroid dehydrogenase (R9UAM1; physiological direction left-to-right; experimental; PMID:23729502)
- Bos taurus (Bovine): 11-beta-hydroxysteroid dehydrogenase 1 (Q8HZJ8; physiological direction left-to-right; by similarity)
- Cavia porcellus (Guinea pig): HSD11B1, 11-beta-hydroxysteroid dehydrogenase 1 (Q6QLL4; physiological direction left-to-right; by similarity)
- Mediterraneibacter gnavus (strain ATCC 29149 / DSM 114966 / JCM 6515 / VPI C7-9) (Ruminococcus gnavus): RUMGNA_02585, 7beta-hydroxysteroid dehydrogenase (A7B4V1; physiological direction left-to-right; curator inference; PMID:23729502)
- Mesocricetus auratus (Golden hamster): HSD11B1, 11-beta-hydroxysteroid dehydrogenase 1 (Q6R0J2; physiological direction left-to-right; by similarity)
- Mus musculus (Mouse): Hsd11b1, 11-beta-hydroxysteroid dehydrogenase 1 (P50172; physiological direction left-to-right; by similarity)
- Oryctolagus cuniculus (Rabbit): HSD11B1, 11-beta-hydroxysteroid dehydrogenase 1 (Q7M3I4; physiological direction left-to-right; by similarity)
- Ovis aries (Sheep): HSD11B1, 11-beta-hydroxysteroid dehydrogenase 1 (P51975; physiological direction left-to-right; by similarity)
- Rattus norvegicus (Rat): Hsd11b1, 11-beta-hydroxysteroid dehydrogenase 1 (P16232; physiological direction left-to-right; by similarity)
- Saimiri sciureus (Common squirrel monkey): HSD11B1, 11-beta-hydroxysteroid dehydrogenase 1 (Q29608; physiological direction left-to-right; by similarity)

Literature: PMID:22198717, PMID:21453287, PMID:23729502
